SGF11 (SGD:S000005968)
GO-CAM causal activity model. Organism: Saccharomyces cerevisiae S288C.

Annotated activities:
- SGF11 has enzyme activator activity [direct assay: PMID 18488019]
- SGF11 acts in regulation of transcription by RNA polymerase II [mutant phenotype: PMID 15282323]
- SGF11 has zinc ion binding [automatically integrated combinatorial: PMID 30358795]
Other statements:
- SGF11 (located in nucleus) [high throughput direct assay: PMID 14562095]
- SGF11 (part of DUBm complex) [direct assay: PMID 20395473]
- SGF11 (part of SAGA complex) [direct assay: PMID 15282323]